One lipid class (a kind of Ganglioside GQ1b), from SwissLipids.
SMILES: [C@@]1(O[C@H]2[C@H]([C@H](O[C@H]([C@@H]2O)O[C@@H]3[C@H](O[C@@H](OC[C@@H]([C@@H](CCCCCCCCCCCCCCC)O)NC(=O)*)[C@@H]([C@H]3O)O)CO)CO)O[C@H]4[C@@H]([C@H]([C@@H](O)[C@H](O4)CO)O[C@H]5[C@@H]([C@@H](O[C@]6(O[C@]([C@@H]([C@H](C6)O)NC(C)=O)([C@@H]([C@H](O[C@]7(O[C@]([C@@H]([C@H](C7)O)NC(C)=O)([C@@H]([C@@H](CO)O)O)[H])C(=O)[O-])CO)O)[H])C([O-])=O)[C@H]([C@H](O5)CO)O)O)NC(C)=O)(O[C@]([C@H](NC(=O)C)[C@H](C1)O)([C@@H]([C@H](O[C@]8(O[C@]([C@@H]([C@H](C8)O)NC(C)=O)([C@@H]([C@@H](CO)O)O)[H])C([O-])=O)CO)O)[H])C([O-])=O

The entry described above is Ganglioside GQ1b(d18:0).